4-[[9-chloro-7-(2-fluoro-6-methoxyphenyl)-5H-pyrimido[5,4-d][2]benzazepin-2-yl]amino]-2-methoxybenzoic acid
Type: chemical
Organism: Homo sapiens
Identifier: CHEBI:125628

Targets:
- 4-[[9-chloro-7-(2-fluoro-6-methoxyphenyl)-5H-pyrimido[5,4-d][2]benzazepin-2-yl]amino]-2-methoxybenzoic acid (chemical) down-regulates AURKA by chemical inhibition. Other